Schematic representation of APP processing and the cellular localization of the different secretases involved
Contribution of the Endosomal-Lysosomal and Proteasomal Systems in Amyloid-β Precursor Protein Derived Fragments Processing. Caroline Evrard, et al. Front Cell Neurosci. 2018;12:435. PMC6263093, F1

Schematic representation of APP processing and the cellular localization of the different secretases involved. (A) Following synthesis and maturation, the amyloid precursor protein (APP) can classically follow two different pathways: the non-amyloidogenic or the amyloidogenic pathways, the latest being at the origin of Aβ peptides production. In the non-amyloidogenic pathway, APP is first cleaved by α-secretase (mallow) within the Aβ sequence, liberating a soluble fragment sAPPα and a transmembrane carboxy-terminal fragment (APP-CTF) called α-CTF. Then, γ-secretase (turquoise) processes α-CTF into p3 and APP intracellular domain (AICD). In the amyloidogenic pathway, sAPPβ and β-CTF are released following APP cleavage by β-secretase (red). β-CTF is further processed by γ-secretase into Aβ peptide and AICD. (B) Alternatively to a direct cleavage by α- or β-secretase, APP can be processed by other secretases that have been recently described. Meprin β (brown) can act as an alternative β-secretase releasing sAPPβ with 1 amino acid longer and β-CTF with an amino acid less. β-CTF-1 is similarly cleaved by γ-secretase. η-secretase (orange) cleaves APP into sAPPη and η-CTF. η-CTF can follow either the amyloidogenic or the non-amyloidogenic pathway, releasing Aη-β and β-CTF or Aη-α and α-CTF, respectively. The remaining CTFs (α- and β-) are likely processed by γ-secretase. δ-secretase (green) processes APP into sAPPδ and δ-CTF. Cleavage of δ-CTF by β- and γ-secretase releases Aβ and AICD. (C) All these secretases are active in different cellular compartments. Thus, we propose a schematic representation of their spatial location for APP cleavage in agreement with the literature. α-secretase and meprin β were described to cleave APP at the cell surface where α-CTF and β-CTF-1 can then be processed by γ-secretase (; ; ). γ-secretase cleavage was reported to occur at the plasma membrane and in endosomes (). β-secretase processing of APP is reported to occur in endosomal/lysosomal acidic compartments as it is the case for the δ-secretase (; ) where APP-CTFs could also be cleaved by γ-secretase. The location of APP processing by η-secretase is still unclear but it is likely that η-secretase is located at the plasma membrane and also improves APP localization to endosomes (, ). Figure was produced in part using Servier Medical Art.
